MNXR155288: Transport of Cholesterol Sulfate, Extracellular Space, within Lipoproteins

Reaction: cholesterol sulfate [side 1] = cholesterol sulfate [side 2]
Mass and charge balanced. Transport between compartments.
Compounds:
- cholesterol sulfate (MNXM91512; chebi:136579), C27H45O4S, charge -1, SMILES CC(C)CCC[C@@H](C)[C@H]1CC[C@H]2[C@@H]3CC=C4C[C@@H](OS(=O)(=O)[O-])CC[C@]4(C)[C@H]3CC[C@]12C

The same reaction in each source database:
- BiGG CHSTEROLSte (Transport of Cholesterol Sulfate, Extracellular Space, within Lipoproteins): Cholesterol sulfate [extracellular] = Cholesterol sulfate [cytosol]
- BiGG EX_chsterols_e (Exchange of Cholesterol Sulfate): Cholesterol sulfate [model boundary] = Cholesterol sulfate [extracellular]
- BiGG HMR_7949 (HMR 7949): Cholesterol sulfate [endoplasmic reticulum] = Cholesterol sulfate [cytosol]
- VMH CHSTEROLSte: cholesterol sulfate [cytosol] => cholesterol sulfate [extracellular]
- VMH HMR_7949: cholesterol sulfate [cytosol] => cholesterol sulfate [endoplasmic reticulum]
